Target: NRAP
Organism: Homo sapiens
Identifier: Q86VF7
Protein name: Nebulin-related-anchoring protein

Regulation collected from pathway and interaction resources:
1. Binding partners, no direction known: KLHL41 [HINT, HPRD, IntAct; PMID 30986853, 12692149, 23414517]

Intercellular roles and location: intracellular